A KEGG ortholog group

Reactions catalysed
Toluene + Oxygen + NADH + H+ <=> o-Cresol + NAD+ + H2O (R03560)
o-Cresol + Oxygen + NADH + H+ <=> 2,3-Dihydroxytoluene + NAD+ + H2O (R03608)
Benzene + Oxygen + NADH + H+ <=> Phenol + NAD+ + H2O (R10042)
Phenol + Oxygen + NADH + H+ <=> Catechol + NAD+ + H2O (R10043)

Pathways
Chlorocyclohexane and chlorobenzene degradation (map00361)
Benzoate degradation (map00362)
Toluene degradation (map00623)
Metabolic pathways (map01100)
Microbial metabolism in diverse environments (map01120)
Degradation of aromatic compounds (map01220)

Modules
Benzene degradation, benzene => catechol (M00548)

Functional classification
Enzymes > 1. Oxidoreductases > 1.14  Acting on paired donors, with incorporation or reduction of molecular oxygen > 1.14.13  With NADH or NADPH as one donor, and incorporation of one atom of oxygen into the other donor > 1.14.13.243  toluene 2-monooxygenase
Enzymes > 1. Oxidoreductases > 1.14  Acting on paired donors, with incorporation or reduction of molecular oxygen > 1.14.13  With NADH or NADPH as one donor, and incorporation of one atom of oxygen into the other donor > 1.14.13.244  phenol 2-monooxygenase (NADH)

This ortholog is phenol/toluene 2-monooxygenase (NADH) P3/A3.
KEGG ortholog K16242
Symbol: dmpN, poxD, tomA3
EC: 1.14.13.244, 1.14.13.243

References
Dalvi S et al. Proteogenomic elucidation of the initial steps in the benzene degradation pathway of a novel halophile, Arhodomonas sp. strain Rozel, isolated from a hypersaline environment. Appl Environ Microbiol 78:7309-16 (2012) doi:10.1128/AEM.01327-12
Nordlund I et al. Complete nucleotide sequence and polypeptide analysis of multicomponent phenol hydroxylase from Pseudomonas sp. strain CF600. J Bacteriol 172:6826-33 (1990) PMID:2254258
Canada KA et al. Directed evolution of toluene ortho-monooxygenase for enhanced 1-naphthol synthesis and chlorinated ethene degradation. J Bacteriol 184:344-9 (2002) doi:10.1128/jb.184.2.344-349.2002
